Pyridoxal 5'-phosphate salvage in Alkalilimnicola ehrlichii (strain ATCC BAA-1101 / DSM 17681 / MLHE-1)

Class: Cofactor metabolism

Sub-pathway: pyridoxal 5'-phosphate from pyridoxamine 5'-phosphate
Step 1 of 1: Pyridoxine/pyridoxamine 5'-phosphate oxidase, gene pdxH (Mlg_1988), UniProt Q0A757, EC 1.4.3.5
  pyridoxamine 5'-phosphate + O2 + H2O = pyridoxal 5'-phosphate + H2O2 + NH4(+) [RHEA:15817]
  pyridoxine 5'-phosphate + O2 = pyridoxal 5'-phosphate + H2O2 [RHEA:15149]
  Cofactors: FMN
  Evidence for the pathway: by sequence model

Sub-pathway: pyridoxal 5'-phosphate from pyridoxine 5'-phosphate
Step 1 of 1: Pyridoxine/pyridoxamine 5'-phosphate oxidase, gene pdxH (Mlg_1988), UniProt Q0A757, EC 1.4.3.5
  pyridoxamine 5'-phosphate + O2 + H2O = pyridoxal 5'-phosphate + H2O2 + NH4(+) [RHEA:15817]
  pyridoxine 5'-phosphate + O2 = pyridoxal 5'-phosphate + H2O2 [RHEA:15149]
  Cofactors: FMN
  Function: Catalyzes the oxidation of either pyridoxine 5'-phosphate (PNP) or pyridoxamine 5'-phosphate (PMP) into pyridoxal 5'-phosphate (PLP).
  Evidence for the pathway: by sequence model
